# Zeb1 (zinc finger E-box binding homeobox 1)

Organism: Mus musculus
Source: PhosphoSitePlus regulatory sites

Modified sites with a known effect (1):
- K811 acetylation: LRALAANkQTILIPQ | function: protein stabilization; molecular association, regulation | process: carcinogenesis, induced; cell motility, induced; transcription, inhibited | protein binding: HDAC1 (induced); MTA1 (induced) | note: promotes NSCLC invasion and metastasis; downregulates the expression of epithelial genes | PMID 37255406

Protein type: C2H2-type zinc finger protein; DNA-binding; Motility/polarity/chemotaxis; Transcription, coactivator/corepressor
UniProt: Q64318
